Organism: Legionella pneumophila subsp. pneumophila (strain Philadelphia 1 / ATCC 33152 / DSM 7513)

Sub-pathway: S-adenosyl-L-methionine from L-methionine
Step 1 of 1: S-adenosylmethionine synthase, gene metK (lpg2022), UniProt Q5ZTY6, EC 2.5.1.6
  L-methionine + ATP + H2O = S-adenosyl-L-methionine + phosphate + diphosphate [RHEA:21080]
  Cofactors: Mg(2+), K(+)
  Location: Cytoplasm
  Function: Catalyzes the formation of S-adenosylmethionine (AdoMet) from methionine and ATP. The overall synthetic reaction is composed of two sequential steps, AdoMet formation and the subsequent tripolyphosphate hydrolysis which occurs prior to release of AdoMet from the enzyme.
  Evidence for the pathway: by sequence model

Pathway: S-adenosyl-L-methionine biosynthesis (amino-acid biosynthesis) in Legionella pneumophila subsp. pneumophila (strain Philadelphia 1 / ATCC 33152 / DSM 7513).
